Pathway: L-glutamate biosynthesis via GLT pathway
Organism: Oryza sativa subsp. japonica (Rice)

Class: Amino-acid biosynthesis

Sub-pathway: L-glutamate from 2-oxoglutarate and L-glutamine (NAD(+) route)
Step 1 of 1: Glutamate synthase 1 [NADH], chloroplastic, gene Os01g0681900, UniProt Q0JKD0, EC 1.4.1.14
  2 L-glutamate + NAD(+) = L-glutamine + 2-oxoglutarate + NADH + H(+) [RHEA:13753]
  Cofactors: [3Fe-4S] cluster, FAD, FMN
  Location: Plastid, chloroplast
Step 1 of 1: Glutamate synthase 2 [NADH], chloroplastic, gene Os05g0555600, UniProt Q0DG35, EC 1.4.1.14
  2 L-glutamate + NAD(+) = L-glutamine + 2-oxoglutarate + NADH + H(+) [RHEA:13753]
  Cofactors: [3Fe-4S] cluster, FAD, FMN
  Location: Plastid, chloroplast
  Function: Involved in glutamate biosynthesis.

Sub-pathway: L-glutamate from 2-oxoglutarate and L-glutamine (ferredoxin route)
Step 1 of 1: Ferredoxin-dependent glutamate synthase, chloroplastic, gene GLU (Os07g0658400), UniProt Q69RJ0, EC 1.4.7.1
  2 oxidized [2Fe-2S]-[ferredoxin] + 2 L-glutamate = L-glutamine + 2 reduced [2Fe-2S]-[ferredoxin] + 2-oxoglutarate + 2 H(+) [RHEA:12128]
  Cofactors: [3Fe-4S] cluster, FAD, FMN
  Location: Plastid, chloroplast
  Function: Involved in glutamate biosynthesis in leaf. Required for the reassimilation of ammonium ions generated during photorespiration (By similarity).
